Relations between molecules in a Homo sapiens pathway from INOH.
Pathway Commons derived these pairs by rule from the database's reactions. Any PMIDs belong to those reactions, and may not test the pair. Where INOH names a whole class, such as kinases, every member is listed, tested or not.

- acetoacetyl-CoA is consumed under control of EHHADH, HADH, HADHA, HSD17B10.
- (S)-3-hydroxybutanoyl-CoA is consumed under control of EHHADH, HADHA, HSD17B10; HADH [PMID 8687463, 10231530].
- acetoacetyl-CoA is used to produce (S)-3-hydroxybutanoyl-CoA.
- (S)-3-hydroxybutanoyl-CoA is used to produce acetoacetyl-CoA.
- Each of EHHADH, HADH, HADHA, HSD17B10 controls production of (S)-3-hydroxybutanoyl-CoA, acetoacetyl-CoA.

Genes (4): EHHADH, HADH, HADHA, HSD17B10
Small molecules (2): (S)-3-hydroxybutanoyl-CoA; acetoacetyl-CoA

Pathway: NAD+ + (S)-3-Hydroxy-butanoyl-CoA = NADH + Acetoacetyl-CoA ( Butanoate metabolism )